Organism: Bos taurus
Source: miRTarBase
Content: experimentally tested microRNA to target interactions; genes are those of the organism named

Repressed targets with strong evidence (1):
- SOD3 (superoxide dismutase 3): Luciferase reporter assay, qRT-PCR; PMID 33963462

microRNA: bta-miR-2382-5p
